Biosynthetic pathway of sanguinarine and chelerythrine in M
Biotechnological Advances in Sanguinarine and Chelerythrine Production from Plume Poppy (Macleaya cordata): A Gene Editing Perspective. Bilal A. Rather, et al. Plants (Basel). 2025 Sep;14(17). PMC12430583, F2

The biosynthetic pathway of sanguinarine and chelerythrine in M. cordata (3OHase: tyrosine 3-monooxygenase, 4HPPDC: 4-hydroxyphenylpyruvate decarboxylase, 4OMT: 3′-hydroxy-N-methylcoclaurine 4-O-methyltransferase, 6OMT: 6-O-methyltransferase, BBE: reticuline oxidase, berberine bridge enzyme; CNMT: coclaurine N-methyltransferase, DBOX: dihydrobenzophenanthridine oxidase, MSH: (S)-cis-N-methylstylopine 14-hydroxylase, NCS: norcoclaurine synthase, NMCH: N-methylcoclaurine hydroxylase, P6H: protopine 6-hydroxylase, SPS: stylopine synthase, TDC: (S)-canadine synthase, TNMT: tetrahydroprotoberberine-cis-N-methyltransferase, TYDC: tyrosine decarboxylase, TyrAt: tyrosine aminotransferase)
